Reaction: acetate + eugenol + NADP(+) = (E)-coniferyl acetate + NADPH
Mass and charge balanced.
Compounds:
- acetate (MNXM26; chebi:30089), C2H3O2, charge -1, SMILES CC(=O)[O-]
- eugenol (MNXM3594; chebi:4917), C10H12O2, charge 0, SMILES C=CCC1=CC(OC)=C(O)C=C1
- NADP(+) (MNXM5; chebi:58349), C21H25N7O17P3, charge -3, SMILES NC(=O)C1=CC=C[N+]([C@@H]2O[C@H](COP(=O)([O-])OP(=O)([O-])OC[C@H]3O[C@@H](N4C=NC5=C4N=CN=C5N)[C@H](OP(=O)([O-])[O-])[C@@H]3O)[C@@H](O)[C@H]2O)=C1
- (E)-coniferyl acetate (MNXM2997; chebi:47905), C12H14O4, charge 0, SMILES COC1=CC(/C=C/COC(C)=O)=CC=C1O
- NADPH (MNXM738702; chebi:57783), C21H26N7O17P3, charge -4, SMILES NC(=O)C1=CN([C@@H]2O[C@H](COP(=O)([O-])OP(=O)([O-])OC[C@H]3O[C@@H](N4C=NC5=C4N=CN=C5N)[C@H](OP(=O)([O-])[O-])[C@@H]3O)[C@@H](O)[C@H]2O)C=CC1

The same reaction in each source database:
- KEGG: Coniferyl acetate + NADPH + H+ <=> Eugenol + NADP+ + Acetate
- MetaCyc: eugenol + acetate + NADP+ <= coniferyl acetate + NADPH
- Rhea: eugenol + acetate + NADP(+) = (E)-coniferyl acetate + NADPH
- SABIO-RK: NADPH + Coniferyl acetate = NADP+ + Acetate + Eugenol
- ModelSEED: NADP + Acetate + Eugenol = NADPH + Coniferyl acetate

Names: eugenol:NADP+ oxidoreductase (coniferyl ester reducing); eugenol synthase; RXN-9245.c
EC numbers: 1; 1.1.1.318 (eugenol synthase)
Source identifiers: KEGG R10248, MetaCyc RXN-9245, Rhea 24690, SABIO-RK 12706, ModelSEED rxn23260
MetaNetX MNXR113606
